Receptor: Il1r2
Organism: Mus musculus
Protein name: Interleukin-1 receptor type 2

Ligands in cell-cell communication lists:
- Il1b (Interleukin-1 beta): listed by Baccin 2020, Cain 2020, CellTalkDB, ConnectomeDB2025, Ding 2016, NicheNet v1, OmniPath ligrecextra, Skelly 2018, Yuzwa 2016; inferred from the human pair; inhibition; Interleukin; secreted ligand; curators' verdict: correct; PMID 8332913, 7878046, 1833184, 20802483
- Il1a (Interleukin-1 alpha): listed by Baccin 2020, Cain 2020, CellTalkDB, ConnectomeDB2025, NicheNet v1, OmniPath ligrecextra, Skelly 2018, Yuzwa 2016; inferred from the human pair; stimulation; Interleukin; secreted ligand; curators' verdict: not expressed; PMID 2946959, 7878046, 23395675, 1833184, 9862719, 25241761, 16971486
- Il1rn (Interleukin-1 receptor antagonist protein): listed by Baccin 2020, Cain 2020, CellTalkDB, ConnectomeDB2025, Ding 2016, NicheNet v1, OmniPath ligrecextra, Skelly 2018; inferred from the human pair; stimulation; Interleukin; secreted ligand; curators' verdict: correct; PMID 1834644, 7878046, 1833184, 24332029, 20959797
- Adam17 (Disintegrin and metalloproteinase domain-containing protein 17): listed by ConnectomeDB2025, NicheNet v1; inferred from the human pair; predicted; PMID 22575642